Axl
Organism: Mus musculus
Protein name: Tyrosine-protein kinase receptor UFO

Ligands in cell-cell communication lists:
1. Gas6 (Growth arrest-specific protein 6): listed by Baccin 2020, Cain 2020, CellChatDB v2, CellTalkDB, ConnectomeDB2025, Ding 2016, LIANA mouse consensus, NicheNet v1, OmniPath ligrecextra, Skelly 2018, Yuzwa 2016; GAS signalling; secreted signaling; inferred from the human pair; stimulation; secreted ligand; curators' verdict: correct; PMID 27801848, 7867073, 8939948, 29514053, 16362042, 25074926, 7854420, 8621659, 27893463, 12218057, 25242553, 32707033, 27829217, 35022267, 28049763, 18988627, 23331499
2. Pros1 (Vitamin K-dependent protein S): listed by Baccin 2020, Cain 2020, CellChatDB v2, CellTalkDB, ConnectomeDB2025, Ding 2016, LIANA mouse consensus, NicheNet v1, OmniPath ligrecextra, Skelly 2018; PROS signalling; secreted signaling; inferred from the human pair; stimulation; secreted ligand; curators' verdict: correct; PMID 29531161, 7867073
3. Adam10 (Disintegrin and metalloproteinase domain-containing protein 10): listed by Baccin 2020, Cain 2020, CellTalkDB, LIANA mouse consensus, OmniPath ligrecextra, Skelly 2018; membrane ligand; curators' verdict: incorrect; PMID 16227584, 7822279
4. Egf (Pro-epidermal growth factor): listed by ConnectomeDB2025, LIANA mouse consensus; inferred from the human pair; PMID 27775700
5. Tulp1 (Tubby-related protein 1): listed by CellChatDB v2, ConnectomeDB2025; TULP signalling; secreted signaling; inferred from the human pair; PMID 20978473, 20978472
6. Vegfa (Vascular endothelial growth factor A, long form): listed by CellTalkDB, NicheNet v1; predicted; PMID 22327215
7. Il15ra (Interleukin-15 receptor subunit alpha): listed by LIANA mouse consensus
8. Pik3cb (Phosphatidylinositol 4,5-bisphosphate 3-kinase catalytic subunit beta isoform): listed by NicheNet v1; predicted